Reactions of a pathway with the enzymes measured for them
1. O2 + Cholesterol <-> H2O2 + Cholest-4-en-3-one
2. Acceptor + 5alpha-Androstane-3,17-dione <-> Reduced acceptor + Androst-4-ene-3,17-dione
3. O2 + 3,4-Dihydroxy-9,10-secoandrosta-1,3,5(10)-triene-9,17-dione <-> 3-Hydroxy-5,9,17-trioxo-4,5:9,10-disecoandrosta-1(10),2-dien-4-oate
   3,4-dihydroxy-9,10-secoandrosta-1,3,5(10)-triene-9,17-dione 4,5-dioxygenase (EC 1.13.11.25): Mycobacterium tuberculosis
4. NAD+ + Testosterone <-> NADH + H+ + Androst-4-ene-3,17-dione
   3(or 17)beta-hydroxysteroid dehydrogenase (EC 1.1.1.51): Homo sapiens HSD17B10 (Q99714); Rattus norvegicus Akr1c12 (Q2MHD9)
   3alpha(17beta)-hydroxysteroid dehydrogenase (NAD+) (EC 1.1.1.239): Cavia porcellus; Mesocricetus auratus
   estradiol 17beta-dehydrogenase (EC 1.1.1.62): Homo sapiens; Mus musculus Hsd17b8 (P50171); Rattus norvegicus Akr1c1 (Q3MHS3)
   3alpha-hydroxysteroid 3-dehydrogenase (EC 1.1.1.357): Homo sapiens AKR1C2 (P52895)
   inhibitors (-): Triton X-100
5. NADP+ + Testosterone <-> H+ + NADPH + Androst-4-ene-3,17-dione
   testosterone 17beta-dehydrogenase (NADP+) (EC 1.1.1.64): Homo sapiens AKR1C3 (P42330), AKR1C2 (P52895); Mus musculus Akr1c21 (Q91WR5); Rattus norvegicus Akr1c1 (Q3MHS3)
   alcohol dehydrogenase (NADP+) (EC 1.1.1.2): Cavia porcellus
   3alpha-hydroxysteroid dehydrogenase (A-specific) (EC 1.1.1.213): Homo sapiens AKR1C2 (P52895)
   carbonyl reductase (NADPH) (EC 1.1.1.184): Oryctolagus cuniculus
   inhibitors (-): EM-1404; Hexestrol; Indomethacin; N-(4-Chlorobenzoyl)-melatonin
6. Androst-5-ene-3,17-dione <-> Androst-4-ene-3,17-dione
   steroid Delta-isomerase (EC 5.3.3.1): Comamonas testosteroni ksi (P00947); Homo sapiens HSD3B1 (P14060)
   glutathione transferase (EC 2.5.1.18): Homo sapiens GSTA1 (P08263), GSTA3 (Q16772)
   cofactors: NADH; NADPH
7. NAD+ + Epiandrosterone <-> NADH + H+ + 5alpha-Androstane-3,17-dione
   3alpha-hydroxysteroid 3-dehydrogenase (EC 1.1.1.357): Homo sapiens AKR1C2 (P52895)
   3alpha-hydroxysteroid dehydrogenase (B-specific) (EC 1.1.1.50): Comamonas testosteroni hsdA (P80702)

Pathway: Steroid degradation (SABIO-RK).
Class: Xenobiotics Biodegradation and Metabolism